EC 3.2.1.40: alpha-L-rhamnosidase (BRENDA) (part 2 of 5)
Reaction: 4',5,7-trihydroxyflavanone 7-rhamnoglucoside + H2O = 4',5,7-trihydroxyflavanone 7-glucoside + alpha-L-rhamnose

Protein in Bacteroides thetaiotaomicron: BT_1001 (Q8A916) [Li 2018a]; BT_1013 (Q8A904) [Wu 2018]
Substrates and products in Bacteroides thetaiotaomicron: 4-nitrophenyl alpha-L-rhamnopyranoside + H2O -> 4-nitrophenol + alpha-L-rhamnopyranose [Li 2018a]; 4-nitrophenyl alpha-L-rhamnopyranoside + H2O -> 4-nitrophenol + alpha-L-rhamnopyranose (no activity with 4-nitrophenyl beta-D-glucopyranoside, 4-nitrophenyl beta-D-xyloside, 4-nitrophenyl beta-D-arabinofuranoside, 4-nitrophenyl beta-D-arabinopyranoside, 4-nitrophenyl beta-D-galactopyranoside) [Wu 2018]; epimedin C + H2O -> icariin + alpha-L-rhamnopyranose [Wu 2018]; hesperidin + H2O -> hesperetin 7-O-beta-D-glucoside + alpha-L-rhamnose [Wu 2018]; no the enzyme exhibits high selectivity to cleave the alpha-1,2 and alpha-1,6 glycosidic bond between rhamnoside and rhamnoside, rhamnoside and glycoside [Wu 2018]; rutin + H2O -> isoquercitrin + alpha-L-rhamnose [Wu 2018]
Metals and ions in Bacteroides thetaiotaomicron: Ca2+ (5 mM, 1.3fold activation) [Wu 2018]; Mn2+ (5 mM, 1.26fold activation) [Wu 2018]
Inhibitors (-) in Bacteroides thetaiotaomicron: acetone (1% (v/v), about 50% loss of activity, 5% (v/v), about 75% loss of activity) [Li 2018a]; acetonitrile (1% (v/v), about 55% loss of activity, 5% (v/v), about 90% loss of activity) [Li 2018a]; DMSO (1% (v/v), about 45% loss of activity, 5% (v/v), about 75% loss of activity) [Li 2018a]; ethanol (1% (v/v), about 25% loss of activity, 5% (v/v), about 55% loss of activity) [Li 2018a]; ethylene glycol (1% (v/v), about 15% loss of activity, 5% (v/v), about 30% loss of activity) [Li 2018a]; Isopropanol (1% (v/v), about 25% loss of activity, 5% (v/v), about 55% loss of activity) [Li 2018a]; methanol (1% (v/v), about 15% loss of activity, 5% (v/v), about 50% loss of activity) [Li 2018a]; N,N-Dimethylformamide (1% (v/v), about 70% loss of activity, 5% (v/v), about 90% loss of activity) [Li 2018a]; Cu2+ (5 mM, 92% loss of activity. 1 mM, 83% loss of activity) [Wu 2018]; Fe2+ (5 mM, 12% loss of activity) [Wu 2018]; Fe3+ (5 mM, 12% loss of activity) [Wu 2018]; Hg2+ (1 mM, 99% loss of activity) [Wu 2018]; Ni2+ (5 mM, 28% loss of activity) [Wu 2018]; Zn2+ (5 mM, 32% loss of activity. 1 mM, 55% loss of activity) [Wu 2018]
KM in Bacteroides thetaiotaomicron: 0.53 mM for 4-nitrophenyl alpha-L-rhamnopyranoside (50°C, pH 6.5) [Li 2018a]; 2.87 mM for 4-nitrophenyl alpha-L-rhamnopyranoside (pH 6.5, 55°C) [Wu 2018]
kcat in Bacteroides thetaiotaomicron: 69.8 s-1 for 4-nitrophenyl alpha-L-rhamnopyranoside (50°C, pH 6.5) [Li 2018a]; 1743.29 s-1 for 4-nitrophenyl alpha-L-rhamnopyranoside (pH 6.5, 55°C) [Wu 2018]
kcat/KM in Bacteroides thetaiotaomicron: 130 mM-1 s-1 for 4-nitrophenyl alpha-L-rhamnopyranoside (50°C, pH 6.5) [Li 2018a]
Expression in Bacteroides thetaiotaomicron: up-regulated (the specific activity of rhamnosidase was 0.57 U/mg in LB medium with 0.1 mM isopropyl beta-D-thiogalactoside induction at 28 °C for 8 h) [Wu 2018]
Variants in Bacteroides thetaiotaomicron: D330A (2350fold reduction in specific activity as compared to the wild-type enzyme) [Li 2018a]; D335A (560fold reduction in specific activity as compared to the wild-type enzyme) [Li 2018a]; D335E (2770fold reduction in specific activity as compared to the wild-type enzyme) [Li 2018a]; D335N (1170fold reduction in specific activity as compared to the wild-type enzyme) [Li 2018a]; D342A (7670fold reduction in specific activity as compared to the wild-type enzyme) [Li 2018a]; E595A (6970fold reduction in specific activity as compared to the wild-type enzyme) [Li 2018a]; E595Q (19170fold reduction in specific activity as compared to the wild-type enzyme) [Li 2018a]; H620A (40fold reduction in specific activity as compared to the wild-type enzyme) [Li 2018a]; R334A (280fold reduction in specific activity as compared to the wild-type enzyme) [Li 2018a]; W339A (1230fold reduction in specific activity as compared to the wild-type enzyme) [Li 2018a]; W440A (530fold reduction in specific activity as compared to the wild-type enzyme) [Li 2018a]; Y383A (740fold reduction in specific activity as compared to the wild-type enzyme) [Li 2018a]
Subunits in Bacteroides thetaiotaomicron: x * 86000, SDS-PAGE [Li 2018a]; x * 83400, SDS-PAGE [Wu 2018]
Molecular weight in Bacteroides thetaiotaomicron: 86000 Da (SDS-PAGE) [Li 2018a]; 83400 Da (SDS-PAGE) [Wu 2018]
pH optimum in Bacteroides thetaiotaomicron: 6.5 [Li 2018a, Wu 2018]
pH range in Bacteroides thetaiotaomicron: 5.5-8.6 (pH 5.5: about 80% of maximal activity, high activity (more than 60%) at alkaline pH 7.5-8.6) [Li 2018a]
Temperature optimum in Bacteroides thetaiotaomicron: 60 °C [Li 2018a]; 55 °C (hydrolysis of epimedin C, hydrolysis of 4-nitrophenyl alpha-L-rhamnopyranoside) [Wu 2018]
Temperature range in Bacteroides thetaiotaomicron: 35-65 °C (35°C: about 50% of maximal activity, 65°C: about 70% of maximal activity) [Li 2018a]; 40-60 °C (40°C: about 50% of maximal activity, 60°C: about 80% of maximal activity, hydrolysis of 4-nitrophenyl alpha-L-rhamnopyranoside) [Wu 2018]; 50-60 °C (50°C: about 65% of maximal activity, 60°C: about 75% of maximal activity, hydrolysis of epimedin C) [Wu 2018]
pH stability in Bacteroides thetaiotaomicron: 5 (1 h, 40 min, enzyme retains 75% of its initial activity) [Li 2018a]; 5.5-9 (1 h, 40°C, more than 95% of the activity is retained) [Li 2018a]; 8.6-9 (the activity of BtRha78A is enhanced significantly after the incubation in alkaline environment. The enzyme retains 142% and 133% of initial activity after the incubation of 1 h at 40 °C in 50 mM glycine-NaOH buffer (pH 8.6 and pH 9.0), respectively) [Li 2018a]; 5-8 (stable in the pH range 5.0-8.0 at 45°C for 4 h over 60%) [Wu 2018]
Thermal stability in Bacteroides thetaiotaomicron: 50 °C (half-life: approximately 100 min) [Li 2018a]; 45 °C (4 h, residual activity is more than 50%) [Wu 2018]; 50 °C (half-life: 1 h) [Wu 2018]
Cloning in Bacteroides thetaiotaomicron: overexpression in Escherichia coli BL21(DE3) [Li 2018a]; expression in Escherichia coli [Wu 2018]
Application in Bacteroides thetaiotaomicron: industry (the enzyme is a promising alternative biocatalyst for industrial applications due to good pH stability, relatively high thermostability and tolerance to low concentration of alcohols) [Li 2018a]
Names used in Bacteroides thetaiotaomicron: BtRha78A [Li 2018a]; BtRha [Wu 2018]

Protein in Aspergillus aculeatus: studied in [Mutter 1994, Pitson 1998]; RhaA (Q9C1M9), rhaB (Q9HFW5) (RhaA (Q9C1M9): isozyme RhaA, groth on hesperidin; rhaB (Q9HFW5): isozyme RhaB, growth on hesperidin) [Manzanares 2001]; enazmes RhaA and RhaB [Gonzalez-Barrio 2004]
Natural substrates and products in Aspergillus aculeatus: alpha-L-rhamnoside + H2O -> alpha-L-rhamnose + ? (alpha-L-rhamnose in glycolipids or glycosides) [Mutter 1994, Pitson 1998]
Substrates and products in Aspergillus aculeatus: 4',5,7-trihydroxyflavanone 7-rhamnoglucoside + H2O -> 4',5,7-trihydroxyflavanone 7-glucoside + alpha-L-rhamnose [Mutter 1994]; hesperidin + H2O -> hesperetin 7-glucoside + alpha-L-rhamnose [Mutter 1994]; high-methoxyl pectin + H2O -> pyranoside + alpha-L-rhamnose [Mutter 1994]; naringin + H2O -> beta-D-glucopyranosyl-2,3-dihydro-4',5,7-trihydroxyflavone + alpha-L-rhamnose [Mutter 1994]; p-nitrophenyl alpha-L-rhamnoside + H2O -> p-nitrophenol + alpha-L-rhamnose [Mutter 1994]; polygalacturonic acid + H2O -> D-galacturonic acid [Mutter 1994]; p-nitrophenyl alpha-L-rhamnoside + H2O -> p-nitrophenol + alpha-L-rhamnose (single displacement reaction mechanism) [Pitson 1998]; hesperidin + H2O -> L-rhamnose + ? [Manzanares 2001]; no substrate: quercitrin [Manzanares 2001]; naringin + H2O -> L-rhamnose + ? [Manzanares 2001]; p-nitrophenyl-alpha-L-rhamnopyranoside + H2O -> p-nitrophenol + alpha-L-rhamnopyranose [Manzanares 2001]; rutin + H2O -> L-rhamnose + ? [Manzanares 2001]; RhaA and RhaB selectively remove terminal alpha-L-rhamnosyl groups in situ in orange juice, blackcurrant juice, and green tea infusion resulting in a decrease of flavonoid rutinosides, i.e. anthocyanins, flavanones, and flavonols, respectively, and concomitant increase in their flavonoid glucoside counterparts, product identification and quantification by HPLC-MS, overview [Gonzalez-Barrio 2004]
Inhibitors (-) in Aspergillus aculeatus: Sodium acetate (above 0.3 M , at pH 5) [Mutter 1994]; L-rhamnose (competitive) [Manzanares 2001]
Ki in Aspergillus aculeatus: 1.5 mM for L-rhamnose (pH 4.5, 30°C) [Manzanares 2001]; 4.2 mM for L-rhamnose (pH 4.5, 30°C) [Manzanares 2001]
KM in Aspergillus aculeatus: 0.3 mM for p-nitrophenyl-alpha-L-rhamnopyranoside (pH 4.5, 30°C) [Manzanares 2001]; 2.8 mM for p-nitrophenyl-alpha-L-rhamnopyranoside (pH 4.5, 30°C) [Manzanares 2001]
Specific activity in Aspergillus aculeatus: 13 µmol/min/mg (pH 4.5, 30°C) [Manzanares 2001]
Localisation in Aspergillus aculeatus: extracellular (growth on hesperidin) [Manzanares 2001]
Source tissue in Aspergillus aculeatus: commercial preparation [Mutter 1994, Pitson 1998]
Post-translational modification in Aspergillus aculeatus: glycoprotein (only N-glycosylation, about 15% carbohydrate) [Manzanares 2001]; glycoprotein (only N-glycosylation, about 24% carbohydrate) [Manzanares 2001]
Subunits in Aspergillus aculeatus: x * 85000, SDS-PAGE [Manzanares 2001]; x * 92000, SDS-PAGE [Manzanares 2001]; N-terminal amino acid sequence [Manzanares 2001]
Molecular weight in Aspergillus aculeatus: 87000 Da (gel filtration, SDS-PAGE) [Mutter 1994]; 85000 Da (x * 85000, SDS-PAGE) [Manzanares 2001]; 92000 Da (x * 92000, SDS-PAGE) [Manzanares 2001]
pH optimum in Aspergillus aculeatus: 5.5-6 [Mutter 1994]; 4.5-5 [Manzanares 2001]; 4.5-5.5 [Gonzalez-Barrio 2004]
pH range in Aspergillus aculeatus: 4.5-5 [Manzanares 2001]
Temperature optimum in Aspergillus aculeatus: 60 °C [Mutter 1994]; 30 °C (assay at) [Gonzalez-Barrio 2004]
pI in Aspergillus aculeatus: shows microheterogenity upon isoelectric focusing [Manzanares 2001]; 6 (calculated from amino acid sequence) [Manzanares 2001]; 6 (isoelectric focusing) [Manzanares 2001]
pH stability in Aspergillus aculeatus: 3-8 [Mutter 1994]; 3-5 [Manzanares 2001]; 3-5.5 (RhaB retains over 85% of maximal activity) [Gonzalez-Barrio 2004]; 4-5.5 (RhaA retains over 85% of maximal activity) [Gonzalez-Barrio 2004]
Thermal stability in Aspergillus aculeatus: 40 °C (in McIlvaine buffer, pH 5, after 30 min, 50% loss of activity) [Mutter 1994]; 50 °C (in sodium acetate buffer, pH 5, after 1 h no loss of activity at) [Mutter 1994]; 30 °C (20 h, 80% residual stability) [Manzanares 2001]; 30 °C (20 h, 90% residual stability) [Manzanares 2001]; 40 °C (4 h, stable) [Manzanares 2001]; 55 °C (4 h, 75% residual stability) [Manzanares 2001]; 55 °C (4 h, 87% residual stability) [Manzanares 2001]; 65 °C (4 h, 55% residual stability) [Manzanares 2001]; 65 °C (4 h, 60% residual stability) [Manzanares 2001]; 75 °C (4 h, 50% residual stability) [Manzanares 2001]; 30 °C (20 h, RhaA retains 80%, RhaB 95% of maximal activity) [Gonzalez-Barrio 2004]
Application in Aspergillus aculeatus: nutrition (production of bioavailable flavonoid glucosides in fruit juices and green tea by use of fungal alpha-L-rhamnosidases RhaA and RhaB from Aspergillus aculeatus) [Gonzalez-Barrio 2004]
Names used in Aspergillus aculeatus: similar enzyme: RG-rhamnohydrolase [Mutter 1994]; pnp-rhamnohydrolase [Mutter 1994]; RhaA [Gonzalez-Barrio 2004]; RhaB [Gonzalez-Barrio 2004]

Protein in Thermomicrobia bacterium: Q6RCI8, Q6RCI9 (Q6RCI8: gene rhmB, isozyme RhmB; Q6RCI9: gene rhmA, isozyme RhmA) [Birgisson 2004]; Q6RCI9 (gene rhmA, alpha-L-rhamnosidase A; PRI-1686) [Birgisson 2007]
Substrates and products in Thermomicrobia bacterium: 4-nitrophenyl alpha-L-rhamnopyranoside + H2O -> 4-nitrophenol + alpha-L-rhamnose [Birgisson 2004]; hesperidin + H2O -> ? + alpha-L-rhamnose (cleavage of the alpha-1,6-linkage) [Birgisson 2004]; no activity with quercitrin [Birgisson 2004]; no activity with rutin and quercitrin [Birgisson 2004]; naringin + H2O -> ? + alpha-L-rhamnose (preferred substrate, cleavage of the alpha-1,2-linkage) [Birgisson 2004]; rhamnogalacturonan tetramer + H2O -> ? [Birgisson 2004]; rutin + H2O -> ? + alpha-L-rhamnose (low activity, cleavage of the alpha-1,6-linkage) [Birgisson 2004]; naringin + H2O bitter flavour source in fruit, design of a bioreactor producing alpha-L-rhamnose; products: 4',5,7-trihydroxyflavanone-7-beta-D-glucoside + alpha-L-rhamnose [Birgisson 2007]; p-nitrophenyl-alpha-L-rhamnopyranoside + H2O assay reaction system to determine enzyme activity in small and large experiments for bioreactor efficiency; products: p-nitrophenol + alpha-L-rhamnopyranose [Birgisson 2007]
Metals and ions in Thermomicrobia bacterium: no effect by EDTA, Mg2+, Ca2+, and Mn2+ on RhmB [Birgisson 2004]; no effect by EDTA, Zn2+, Mg2+, Ca2+, and Mn2+ on RhmA [Birgisson 2004]
Inhibitors (-) in Thermomicrobia bacterium: D-glucose (about 500 mM D-glucose concentration in grape juice inhibits RhmA by 39%; about 500 mM D-glucose concentration in grape juice inhibits RhmB by 38%) [Birgisson 2004]; ethanol (at 12% v/v, 51% inhibition of RhmB; at 12% v/v, 60% inhibition of RhmA) [Birgisson 2004]; L-rhamnose (complete inhibition, competitive product inhibition; complete inhibition, competitive product inhibition) [Birgisson 2004]; Zn2+ (30-35% inhibition at 2 mM, reversible by 10 mM EDTA) [Birgisson 2004]
Ki in Thermomicrobia bacterium: 1.28 mM for L-rhamnose (pH 7.5, 50°C, recombinant RhmA, versus 4-nitrophenyl alpha-L-rhamnopyranoside) [Birgisson 2004]; 4.65 mM for L-rhamnose (pH 7.0, 50°C, recombinant RhmB, versus 4-nitrophenyl alpha-L-rhamnopyranoside) [Birgisson 2004]
KM in Thermomicrobia bacterium: kinetics [Birgisson 2004]; 0.46 mM for 4-nitrophenyl alpha-L-rhamnopyranoside (pH 7.5, 50°C, recombinant RhmA) [Birgisson 2004]; 0.66 mM for 4-nitrophenyl alpha-L-rhamnopyranoside (pH 7.0, 50°C, recombinant RhmB) [Birgisson 2004]
Specific activity in Thermomicrobia bacterium: 108.9 µmol/min/mg (purified recombinant enzyme) [Birgisson 2004]; 263.9 µmol/min/mg (purified recombinant enzyme) [Birgisson 2004]
Source tissue in Thermomicrobia bacterium: cell culture recombinant Echerichia coli cells carrying the rhmA gene of Thermomicrobia bacterium Thermomicrobia bacterium [Birgisson 2007]
Subunits in Thermomicrobia bacterium: dimer (2 * 104000, recombinant enzyme, SDS-PAGE) [Birgisson 2004]; dimer (2 * 107000, recombinant enzyme, SDS-PAGE) [Birgisson 2004]
Molecular weight in Thermomicrobia bacterium: 104000 Da (2 * 104000, recombinant enzyme, SDS-PAGE) [Birgisson 2004]; 107000 Da (2 * 107000, recombinant enzyme, SDS-PAGE) [Birgisson 2004]; 210000 Da (recombinant enzyme, gel filtration) [Birgisson 2004]
pH optimum in Thermomicrobia bacterium: 5-6.9 [Birgisson 2004]; 7.9 [Birgisson 2004]
pH range in Thermomicrobia bacterium: 4-7.9 (50% of maximal activity at pH 4.0 and pH 7.9) [Birgisson 2004]; 5-8.7 (50% of maximal activity at pH 5.0 and pH 8.7) [Birgisson 2004]
Temperature optimum in Thermomicrobia bacterium: 70 °C [Birgisson 2004]; 50 optimal temperature for the flow rate of the developed bioreactor over a time of three days, optimal temperature for stability of cells immobilized on beads, full degradation of naringin measured [Birgisson 2007]; 60 alginate immobilized cells and free cells, optimal running temperature of the developed bioreactor over a time of 60 min [Birgisson 2007]
Temperature range in Thermomicrobia bacterium: 40-80 °C (low activity above) [Birgisson 2004]
pI in Thermomicrobia bacterium: 4.5 (sequence calculation) [Birgisson 2004]; 4.6 (sequence calculation) [Birgisson 2004]
Thermal stability in Thermomicrobia bacterium: 40 °C (completely stable for 24 h at pH 5.0-6.9) [Birgisson 2004]; 40 °C (loss of 22% activity within 24 h at pH 7.9) [Birgisson 2004]; 60 °C (20-30% remaining activity after 24 h at pH 5.0-6.9) [Birgisson 2004]; 60 °C (20-30% remaining activity after 24 h at pH 7.9) [Birgisson 2004]
Cloning in Thermomicrobia bacterium: gene rhmA, DNA and amino acid sequence determination and analysis, expression in Escherichia coli [Birgisson 2004]; gene rhmB, DNA and amino acid sequence determination and analysis, expression in Escherichia coli [Birgisson 2004]; expressed in Escherichia coli BL21-DE3 pRIL cells, recombinant strain of Echerichia coli carrying the rhmA gene from Thermomicrobia bacterium, immobilization on Ca2+ alginate beads and packaging the beads onto a column to design a bioreactor for production of rhamnose from naringin Thermomicrobia bacterium [Birgisson 2007]
Purification in Thermomicrobia bacterium: recombinant enzyme 63fold from Escherichia coli by heat treatment at 60°C, hydrophobic interaction and ion exchange chromatography [Birgisson 2004]; recombinant enzyme 85fold from Escherichia coli by heat treatment at 60°C, hydrophobic interaction and ion exchange chromatography [Birgisson 2004]; gel filtration [Birgisson 2007]
Application in Thermomicrobia bacterium: nutrition (alpha-L-rhamnosidases are used in wine production) [Birgisson 2004]; nutrition application in fruit juice and wine industry, bioreactor design for production of rhamnose from natural flavinoids such as naringin [Birgisson 2007]
Names used in Thermomicrobia bacterium: alpha-L-rhamnosidase A [Birgisson 2004]; alpha-L-rhamnosidase B [Birgisson 2004]; RhmA [Birgisson 2004]; alpha-L-rhamnosidase [Birgisson 2007]
Specific activity (µmol/min/mg) in Thermomicrobia bacterium: activity measured under different conditions of pH and temperature, free cells and immobilized cells compared to defined conditions of large scale production of rhamnose, assay described, full degradation of 7.9 mM naringin by running the reactor at 1 ml per min at 50°C, optimal flow rates estimated, after four days substrate degradation capacity decreased by 10 to 15% [Birgisson 2007]
Temperature Range [°C] in Thermomicrobia bacterium: 50 70 activity measured, flow rates of bioreactor determined [Birgisson 2007]
pH Optimum in Thermomicrobia bacterium: 7.8 optimal pH of enzyme activity using cells immobilized in alginate beads [Birgisson 2007]
pH Range in Thermomicrobia bacterium: 5.5 9.5 activity measured, no enzyme activity at pH 4.3 of cells on beads in contrast to measured activity of free cells [Birgisson 2007]

Protein in Novosphingobium sp. PP1Y: F6IEX3 [Mensitieri 2018, De Lise 2016]
Substrates and products in Novosphingobium sp. PP1Y: 4-nitrophenyl alpha-L-rhamnopyranoside + H2O -> 4-nitrophenol + alpha-L-rhamnopyranose [Mensitieri 2018, De Lise 2016]; hesperidin + H2O -> hesperetin 7-O-beta-D-glucoside + alpha-L-rhamnose [Mensitieri 2018]; the enzyme is able to hydrolyze rhamnose from natural flavonoids. It hydrolyzes both alpha-1,2 and alpha-1,6 glycosidic linkages [Mensitieri 2018]; naringin + H2O -> beta-D-glucopyranosyl-2,3-dihydro-4',5,7-trihydroxyflavone + alpha-L-rhamnose [Mensitieri 2018, De Lise 2016]; quercitrin + H2O -> quercetin + alpha-L-rhamnose [Mensitieri 2018]; rutin + H2O -> isoquercitrin + alpha-L-rhamnose [Mensitieri 2018, De Lise 2016]; neohesperidin dihydrochalcone + H2O -> 3,5-dihydroxy-4-[3-(3-hydroxy-4-methoxyphenyl)propanoyl]phenyl beta-D-glucopyranoside + alpha-L-rhamnose [De Lise 2016]
Metals and ions in Novosphingobium sp. PP1Y: Ca2+ (EDTA-treated enzyme recovers its activity in the presence of divalent cations such as Mg2+ and Ca2+, but with an apparent higher efficiency when calcium is used. Almost total recovery of activity in the presence of a 3000-fold excess of Ca2+ compared to the 56% obtained with a similar excess of Mg2+. Five residues contribute to the binding of the Ca2+ ion: E593, E538, D458, S459 and E561) [Mensitieri 2018]; Mg2+ (EDTA-treated enzyme recovers its activity in the presence of divalent cations such as Mg2+ and Ca2+, but with an apparent higher efficiency when calcium is used. Almost total recovery of activity in the presence of a 3000-fold excess of Ca2+ compared to the 56% obtained with a similar excess of Mg2+) [Mensitieri 2018]
KM in Novosphingobium sp. PP1Y: 0.031 mM for rutin (pH 6.9, 37°C) [Mensitieri 2018]; 0.067 mM for hesperidin (pH 6.9, 37°C) [Mensitieri 2018]; 0.138 mM for 4-nitrophenyl alpha-L-rhamnopyranoside (pH 6.9, 37°C, mutant enzyme D763A) [Mensitieri 2018]; 0.15 mM for quercitrin (pH 6.9, 37°C) [Mensitieri 2018]; 0.157 mM for 4-nitrophenyl alpha-L-rhamnopyranoside (pH 6.9, 37°C, wild-type enzyme) [Mensitieri 2018]; 0.159 mM for 4-nitrophenyl alpha-L-rhamnopyranoside (pH 6.9, 37°C, mutant enzyme D552A) [Mensitieri 2018]; 0.59 mM for naringin (pH 6.9, 37°C) [Mensitieri 2018]; 160.2 mM for 4-nitrophenyl alpha-L-rhamnopyranoside (pH 6.9, temperature not specified in the publication) [De Lise 2016]
kcat in Novosphingobium sp. PP1Y: 12.2 s-1 for quercitrin (pH 6.9, 37°C) [Mensitieri 2018]; 12.7 s-1 for hesperidin (pH 6.9, 37°C) [Mensitieri 2018]; 18.2 s-1 for rutin (pH 6.9, 37°C) [Mensitieri 2018]; 126 s-1 for 4-nitrophenyl alpha-L-rhamnopyranoside (pH 6.9, 37°C, mutant enzyme D763A) [Mensitieri 2018]; 214 s-1 for naringin (pH 6.9, 37°C) [Mensitieri 2018]; 458 s-1 for 4-nitrophenyl alpha-L-rhamnopyranoside (pH 6.9, 37°C, mutant enzyme D552A) [Mensitieri 2018]; 692 s-1 for 4-nitrophenyl alpha-L-rhamnopyranoside (pH 6.9, 37°C, wild-type enzyme) [Mensitieri 2018]
kcat/KM in Novosphingobium sp. PP1Y: 80 mM-1 s-1 for quercitrin (pH 6.9, 37°C) [Mensitieri 2018]; 190 mM-1 s-1 for hesperidin (pH 6.9, 37°C) [Mensitieri 2018]; 360 mM-1 s-1 for naringin (pH 6.9, 37°C) [Mensitieri 2018]; 586 mM-1 s-1 for rutin (pH 6.9, 37°C) [Mensitieri 2018]; 900 mM-1 s-1 for 4-nitrophenyl alpha-L-rhamnopyranoside (pH 6.9, 37°C, mutant enzyme D763A) [Mensitieri 2018]; 2900 mM-1 s-1 for 4-nitrophenyl alpha-L-rhamnopyranoside (pH 6.9, 37°C, mutant enzyme D552A) [Mensitieri 2018]; 4400 mM-1 s-1 for 4-nitrophenyl alpha-L-rhamnopyranoside (pH 6.9, 37°C, wild-type enzyme) [Mensitieri 2018]
Variants in Novosphingobium sp. PP1Y: D503A (no detectable activity) [Mensitieri 2018]; D552A (kcat/KM value is 65% of the wild-type value. This reduced catalytic efficiency is mainly due to a significative variation in the turnover number, defined by the kcat value, for which a 34% decrease is observed) [Mensitieri 2018]; D552A (mutant enzyme shows 47.9% of residual activity) [Mensitieri 2018]; D763A (kcat/KM value is 21% of the wild-type value. A 82% decrease in kcat is retrieved for the mutant enzyme, while the KM is similar within the experimental error) [Mensitieri 2018]; D763A (mutant enzyme shows 15.8% of residual activity) [Mensitieri 2018]; E506A (mutant enzyme shows 0.05% of residual activity) [Mensitieri 2018]; E644A (no detectable activity) [Mensitieri 2018]
Subunits in Novosphingobium sp. PP1Y: monomer [Mensitieri 2018, De Lise 2016]
Molecular weight in Novosphingobium sp. PP1Y: 12000 Da [Mensitieri 2018]; 101000 Da (gel filtration) [De Lise 2016]
pH optimum in Novosphingobium sp. PP1Y: 6-7.5 [Mensitieri 2018, De Lise 2016]
pH range in Novosphingobium sp. PP1Y: 7.9-8.8 (the enzyme retains 47% and 36% of activity at pH 7.9 and 8.8) [De Lise 2016]
Temperature optimum in Novosphingobium sp. PP1Y: 35-45 °C [Mensitieri 2018]; 40.9 °C [De Lise 2016]
Temperature range in Novosphingobium sp. PP1Y: 32-45 °C (32°C: about 55% of maximal activity, 45°C: about 65% of maximal activity) [De Lise 2016]
Thermal stability in Novosphingobium sp. PP1Y: 25-40 °C (3 h, stable) [De Lise 2016]; 40 °C (24 h, stable) [De Lise 2016]
Organic solvents in Novosphingobium sp. PP1Y: Acetone (10% acetone, 50 mM MOPS, pH 6.9, 6.73% residual activity. Complete loss of activity in 50% acetone) [De Lise 2016]; DMSO (10% DMSO, in 50 mM MOPS, pH 6.9, 66.29% residual activity. Complete loss of activity in 50% DMSO) [De Lise 2016]; Ethanol (10% ethanol, 50 mM MOPS, pH 6.9, 66.52% residual activity. Complete loss of activity in 50% ethanol) [De Lise 2016]
Cloning in Novosphingobium sp. PP1Y: the recombinant protein is fused to a C-terminal His-tag and expressed in Escherichia coli BL21(DE3) [Mensitieri 2018]; expression in Escherichia coli BL21(DE3) [De Lise 2016]
Purification in Novosphingobium sp. PP1Y: expression in Escherichia coli, strain BL21(DE3) [De Lise 2016]
Application in Novosphingobium sp. PP1Y: biotechnology (potential use as a biocatalyst for diverse biotechnological applications) [De Lise 2016]
Names used in Novosphingobium sp. PP1Y: GH106 alpha-L-rhamnosidase [Mensitieri 2018]; RHA-P [Mensitieri 2018]; alpha-RHA [De Lise 2016]

Protein in Aspergillus oryzae: studied in [Ge 2017b, Ishikawa 2017]
Substrates and products in Aspergillus oryzae: 4-nitrophenyl alpha-L-rhamnopyranoside + H2O -> 4-nitrophenol + alpha-L-rhamnopyranose [Ge 2017b, Ishikawa 2017]; hesperidin + H2O -> hesperetin 7-O-beta-D-glucoside + alpha-L-rhamnose (240.6% of the activity with rutin) [Ge 2017b]; no activity with myricetrin [Ge 2017b]; naringin + H2O -> beta-D-glucopyranosyl-2,3-dihydro-4',5,7-trihydroxyflavone + alpha-L-rhamnose (21% of the activity with rutin) [Ge 2017b]; rutin + H2O -> isoquercitrin + alpha-L-rhamnose [Ge 2017b]; hesperidin + H2O -> hesperetin 7-O-beta-D-glucoside + alpha-L-rhamnose (134% of the activity compared to 4-nitrophenyl-alpha-L-rhamnopyranoside) [Ishikawa 2017]; naringin + H2O -> beta-D-glucopyranosyl-2,3-dihydro-4',5,7-trihydroxyflavone + alpha-L-rhamnose (26% of the activity compared to 4-nitrophenyl-alpha-L-rhamnopyranoside) [Ishikawa 2017]; rutin + H2O -> isoquercitrin + alpha-L-rhamnose (68% of the activity compared to 4-nitrophenyl-alpha-L-rhamnopyranoside) [Ishikawa 2017]
Metals and ions in Aspergillus oryzae: Ba2+ (10 mM, 1.1fold activation) [Ge 2017b]; Ca2+ (10 mM, activation to 105% of control) [Ge 2017b]; Mg2+ (10 mM, activation to 104% of control) [Ge 2017b]
Inhibitors (-) in Aspergillus oryzae: Co2+ (10 mM, 17% loss of activity) [Ge 2017b]; Cu2+ (10 mM, 68% loss of activity) [Ge 2017b]; Fe2+ (10 mM, 54% loss of activity) [Ge 2017b]; Fe3+ (10 mM, 97% loss of activity) [Ge 2017b]; Hg2+ (10 mM, 99% loss of activity) [Ge 2017b]; K+ (10 mM, 5% loss of activity) [Ge 2017b]; Li+ (10 mM, 8% loss of activity) [Ge 2017b]; Mn2+ (10 mM, 5% loss of activity) [Ge 2017b]; Na+ (10 mM, 10% loss of activity) [Ge 2017b]; Ni2+ (10 mM, 41% loss of activity) [Ge 2017b]; Zn2+ (10 mM, 13 % loss of activity) [Ge 2017b]
KM in Aspergillus oryzae: 5.2 mM for 4-nitrophenyl alpha-L-rhamnopyranoside (pH 4.5, 65°C) [Ge 2017b]; 0.39 mM for rutin (pH 5.0, 50°C) [Ishikawa 2017]; 0.53 mM for naringin (pH 5.0, 50°C) [Ishikawa 2017]; 1.4 mM for 4-nitrophenyl alpha-L-rhamnopyranoside (pH 5.0, 50°C) [Ishikawa 2017]; 1.71 mM for hesperidin (pH 5.0, 50°C) [Ishikawa 2017]
kcat in Aspergillus oryzae: 1624 s-1 for 4-nitrophenyl alpha-L-rhamnopyranoside (pH 4.5, 65°C) [Ge 2017b]; 210 s-1 for naringin (pH 5.0, 50°C) [Ishikawa 2017]; 550 s-1 for rutin (pH 5.0, 50°C) [Ishikawa 2017]; 1080 s-1 for 4-nitrophenyl alpha-L-rhamnopyranoside (pH 5.0, 50°C) [Ishikawa 2017]; 2810 s-1 for hesperidin (pH 5.0, 50°C) [Ishikawa 2017]
kcat/KM in Aspergillus oryzae: 312 mM-1 s-1 for 4-nitrophenyl alpha-L-rhamnopyranoside (pH 4.5, 65°C) [Ge 2017b]; 400 mM-1 s-1 for naringin (pH 5.0, 50°C) [Ishikawa 2017]; 780 mM-1 s-1 for 4-nitrophenyl alpha-L-rhamnopyranoside (pH 5.0, 50°C) [Ishikawa 2017]; 1410 mM-1 s-1 for rutin (pH 5.0, 50°C) [Ishikawa 2017]; 1640 mM-1 s-1 for hesperidin (pH 5.0, 50°C) [Ishikawa 2017]
Specific activity in Aspergillus oryzae: 224.4 µmol/min/mg (pH 4.5, 65°C) [Ge 2017b]
Post-translational modification in Aspergillus oryzae: glycoprotein [Ishikawa 2017]
Subunits in Aspergillus oryzae: x * 75000, SDS-PAGE [Ge 2017b]
Molecular weight in Aspergillus oryzae: 75000 Da (SDS-PAGE) [Ge 2017b]
pH optimum in Aspergillus oryzae: 4.5 [Ge 2017b]; 5 [Ishikawa 2017]
pH range in Aspergillus oryzae: 3.5-5.5 (at pH ranging from 3.5 to 5.5 still the enzyme maintains more than 60% of the optimal pH activity) [Ge 2017b]; 3-8 (pH 3.0: about 60% of maximal activity, pH 8.0: about 50% of maximal activity) [Ishikawa 2017]
Temperature optimum in Aspergillus oryzae: 65 °C [Ge 2017b]; 70 °C [Ishikawa 2017]
Temperature range in Aspergillus oryzae: 45-75 °C (activity is more than 50% of the maximum activity in the temperature range 45°C-75°C) [Ge 2017b]; 45-75 °C (45°C: about 60% of maximal activity, 75°C: about 45% of maximal activity) [Ishikawa 2017]
pH stability in Aspergillus oryzae: 3.5-7 (stable in the pH range 3.5-7.0) [Ge 2017b]
Thermal stability in Aspergillus oryzae: 65 °C (24 h, residual activity is more than 60%) [Ge 2017b]; 60 °C (1 h, enzyme retained more than 90% of its initial activity. It retains more than 80% of its initial activity after incubation for 2 h and does not further lose activity after treatment for 24 h) [Ishikawa 2017]
Cloning in Aspergillus oryzae: expressed in Pichia pastoris AorhaA [Ishikawa 2017]
Application in Aspergillus oryzae: food industry (the enzyme exhibits transglycosylating activity, which can synthesise rhamnosyl mannitol through the reactions of transglycosylation with inexpensive rhamnose as the glycosyl donor. The enzyme has potential value for glycoside synthesis in the food industry) [Ge 2017b]
Names used in Aspergillus oryzae: AoRha [Ge 2017b]; AorhaA [Ishikawa 2017]

References:
[Mutter 1994] Mutter, M.; Beldman, G.; Schols, H.A.; Voragen, A.G. Rhamnogalacturonan alpha-L-rhamnopyranohydrolase. A novel enzyme specific for the terminal nonreducing rhamnosyl unit in rhamnogalacturonan regions of pectin (1994), Plant Physiol., 106, 241-250.
[Pitson 1998] Pitson, S.M.; Mutter, M.; van den Broek, L.A.; Voragen, A.G.; Beldman, G. Stereochemical course of hydrolysis catalysed by alpha-L-rhamnosyl and alpha-D-galacturonosyl hydrolases from Aspergillus aculeatus (1998), Biochem. Biophys. Res. Commun., 242, 552-559.
[Manzanares 2001] Manzanares, P.; van den Broeck, H.C.; de Graaff, L.H.; Visser, J. Purification and characterization of two different alpha-L-rhamnosidases, RhaA and RhaB, from Aspergillus aculeatus (2001), Appl. Environ. Microbiol., 67, 2230-2234.
[Birgisson 2004] Birgisson, H.; Hreggvidsson, G.O.; Fridjonsson, O.H.; Mort, A.; Kristjansson, J.K.; Mattiasson, B. Two new thermostable alpha-L-rhamnosidases from a novel thermophilic bacterium (2004), Enzyme Microb. Technol., 34, 561-571.
[Gonzalez-Barrio 2004] Gonzalez-Barrio, R.; Trindade, L.M.; Manzanares, P.; de Graaff, L.H.; Tomas-Barberan, F.A.; Espin, J.C. Production of bioavailable flavonoid glucosides in fruit juices and green tea by use of fungal alpha-L-rhamnosidases (2004), J. Agric. Food Chem., 52, 6136-6142.
[Birgisson 2007] Birgisson, H.; Wheat, J.O.; Hreggvidsson, G.O.; Kristjansson, J.K.; Mattiasson, B. Immobilization of a recombinant Escherichia coli producing a thermostable alpha -L-rhamnosidase: Creation of a bioreactor for hydrolyses of naringin (2007), Enzyme Microb. Technol., 40, 1181-1187.
[Li 2018a] Li, B.; Ji, Y.; Li, Y.; Ding, G. Characterization of a glycoside hydrolase family 78 alpha-L-rhamnosidase from Bacteroides the taiotaomicron VPI-5482 and identification of functional residues (2018), 3 Biotech, 8, 120 .
[Mensitieri 2018] Mensitieri, F.; De Lise, F.; Strazzulli, A.; Moracci, M.; Notomista, E.; Cafaro, V.; Bedini, E.; Sazinsky, M.H.; Trifuoggi, M.; Di Donato, A.; Izzo, V. Structural and functional insights into RHA-P, a bacterial GH106 alpha-L-rhamnosidase from Novosphingobium sp. PP1Y (2018), Arch. Biochem. Biophys., 648, 1-11 .
[Wu 2018] Wu, T.; Pei, J.; Ge, L.; Wang, Z.; Ding, G.; Xiao, W.; Zhao, L. Characterization of a alpha-L-rhamnosidase from Bacteroides thetaiotaomicron with high catalytic efficiency of epimedin C (2018), Bioorg. Chem., 81, 461-467 .
[Ge 2017b] Ge, L.; Xie, J.; Wu, T.; Zhang, S.; Zhao, L.; Ding, G.; Wang, Z.; Xiao, W. Purification and characterisation of a novel alpha-L-rhamnosidase exhibiting transglycosylating activity from Aspergillus oryzae (2017), Int. J. Food Sci. Technol., 52, 2596-2603 .
[Ishikawa 2017] Ishikawa, M.; Shiono, Y.; Koseki, T. Biochemical characterization of Aspergillus oryzae recombinant alpha-L-rhamnosidase expressed in Pichia pastoris (2017), J. Biosci. Bioeng., 124, 630-634 .
[De Lise 2016] De Lise, F.; Mensitieri, F.; Tarallo, V.; Ventimiglia, N.; Vinciguerra, R.; Tramice, A.; Marchetti, R.; Pizzo, E.; Notomista, E.; Cafaro, V.; Molinaro, A.; Birolo, L.; Di Donato, A.; Izzo, V. RHA-P Isolation, expression and characterization of a bacterial alpha-L-rhamnosidase from Novosphingobium sp. PP1Y (2016), J. Mol. Catal. B, 134, 136-147 .